Candidate Mus musculus genes, from OCR of the figure and alias matching: pk, smc, Rhoa

Caption: Possible post-junctional mechanisms responsible for cholinergic excitation. Acetylcholine (ACh) is coupled to Gq/11 protein and activates conductance(s) through inositol 1,4,5-triphosphate receptor (IP3R) in interstitial cells of Cajal (ICC) and smooth muscle cells (SMC). ACh might also be coupled to G12/13 protein and activate Rho-Kinase (RhoK) pathway to induce contraction in SMC. ER, endoplasmic reticulum; PLC, phospholipase C; DAG, diacyl glycerol; PKC, protein kinase C; CaCC, Ca2+-activated Cl- channels; NSCC, non-selective cation channels; GJ, gap junction; MLCP, myosine light chain phosphatase.
Paper: Ionic Conductance(s) in Response to Post-junctional Potentials. Sang Don Koh, et al. J Neurogastroenterol Motil. 2013 Oct;19(4):426-432. PMC3816177, F1
Pathway figure: Possible post-junctional mechanisms responsible for cholinergic excitation
